MNXR144837: fecosterol ester hydrolase, yeast-specific

Reaction: 4 hexadecanoate + 2 hexacosanoate + 6 octadecanoate + 3 tetradecanoate + 54 octadecenoate + 2 fecosterol + 131 hexadecenoate = 2 fecosterol ester, yeast-specific + 200 H2O
Not balanced or not checked.
Compounds:
- hexadecanoate (MNXM108; chebi:7896), C16H31O2, charge -1, SMILES CCCCCCCCCCCCCCCC(=O)[O-]
- hexacosanoate (MNXM1833; chebi:31013), C26H51O2, charge -1, SMILES CCCCCCCCCCCCCCCCCCCCCCCCCC(=O)[O-]
- octadecanoate (MNXM236; chebi:25629), C18H35O2, charge -1, SMILES CCCCCCCCCCCCCCCCCC(=O)[O-]
- tetradecanoate (MNXM314; chebi:30807), C14H27O2, charge -1, SMILES CCCCCCCCCCCCCC(=O)[O-]
- octadecenoate (MNXM65309; chebi:78049), CO2*, charge -1, SMILES [*]C(=O)[O-]
- fecosterol (MNXM731707; chebi:17038), C28H46O, charge 0, SMILES C=C(CC[C@@H](C)[C@H]1CC[C@H]2C3=C(CC[C@]12C)[C@@]1(C)CC[C@H](O)C[C@@H]1CC3)C(C)C
- hexadecenoate (MNXM900; seedM:cpd15237)
- fecosterol ester, yeast-specific (MNXM11548; seedM:cpd16883)
- H2O (WATER; mnx:WATER), H2O, charge 0, SMILES [H]O[H]

The same reaction in each source database:
- ModelSEED rxn13288 (fecosterol ester hydrolase, yeast-specific; FECOSTESTH_SC): H2O + 0.01 fecosterol ester, yeast-specific = H+ + 0.02 Palmitate + 0.03 ocdca + 0.01 Fecosterol + 0.015 Myristic acid + 0.655 hexadecenoate + 0.01 hexacosanoate + 0.27 octadecenoate
- ModelSEED rxn39082 (fecosterol ester hydrolase, yeast-specific (extracellular; FECOSTESTH_SCe; fecosterol ester hydrolase, yeast-specific): H2O + 0.01 fecosterol ester, yeast-specific = H+ + 0.02 Palmitate + 0.03 ocdca + 0.01 Fecosterol + 0.015 Myristic acid + 0.655 hexadecenoate + 0.01 hexacosanoate + 0.27 octadecenoate
